UMP biosynthesis via de novo pathway in Anaeromyxobacter sp. (strain K)

Class: Pyrimidine metabolism

Sub-pathway: (S)-dihydroorotate from bicarbonate
Step 2 of 3: Aspartate carbamoyltransferase catalytic subunit, gene pyrB (AnaeK_2242), UniProt B4UDQ3, EC 2.1.3.2
  carbamoyl phosphate + L-aspartate = N-carbamoyl-L-aspartate + phosphate + H(+) [RHEA:20013]
  Function: Catalyzes the condensation of carbamoyl phosphate and aspartate to form carbamoyl aspartate and inorganic phosphate, the committed step in the de novo pyrimidine nucleotide biosynthesis pathway.
  Evidence for the pathway: by sequence model
Step 3 of 3: Dihydroorotase, gene pyrC (AnaeK_2241), UniProt B4UDQ2, EC 3.5.2.3
  (S)-dihydroorotate + H2O = N-carbamoyl-L-aspartate + H(+) [RHEA:24296]
  Cofactors: Zn(2+)
  Evidence for the pathway: by sequence model

Sub-pathway: orotate from (S)-dihydroorotate (quinone route)
Step 1 of 1: Dihydroorotate dehydrogenase (quinone), gene pyrD (AnaeK_2566), UniProt B4UG99, EC 1.3.5.2
  (S)-dihydroorotate + a quinone = orotate + a quinol [RHEA:30187]
  Cofactors: FMN
  Location: Cell membrane; Peripheral membrane protein
  Evidence for the pathway: by sequence model

Sub-pathway: UMP from orotate
Step 2 of 2: Orotidine 5'-phosphate decarboxylase, gene pyrF (AnaeK_4055), UniProt B4UGH8, EC 4.1.1.23
  orotidine 5'-phosphate + H(+) = UMP + CO2 [RHEA:11596]
  Evidence for the pathway: by sequence model
